vegfc (ZFIN:ZDB-GENE-040303-4)
GO-CAM causal activity model. Organism: Danio rerio.

Annotated activities:
- vegfc acts causally upstream of or within branching involved in blood vessel morphogenesis [genetic interaction: PMID 23462469]
- vegfc acts causally upstream of or within regulation of vascular endothelial growth factor signaling pathway [genetic interaction: PMID 25294789]
- vegfc acts causally upstream of or within lymph vessel development [mutant phenotype: PMID 24311379]
- vegfc acts causally upstream of or within angiogenesis [genetic interaction: PMID 28087639]
- vegfc acts causally upstream of or within lymph vessel morphogenesis [mutant phenotype: PMID 27621059]
- vegfc acts causally upstream of or within vascular endothelial growth factor signaling pathway [genetic interaction: PMID 25814692]
- vegfc acts causally upstream of or within sprouting angiogenesis [mutant phenotype: PMID 19287381]
- vegfc acts causally upstream of or within positive regulation of endothelial cell proliferation [mutant phenotype: PMID 23698350]
- vegfc acts causally upstream of or within venous blood vessel morphogenesis [mutant phenotype: PMID 23698350]
- vegfc acts causally upstream of or within motor neuron axon guidance [mutant phenotype: PMID 24046321]
- vegfc acts causally upstream of or within blood vessel development [genetic interaction: PMID 23462469]
- vegfc acts causally upstream of or within blood vessel morphogenesis [genetic interaction: PMID 24523457]
- vegfc acts causally upstream of or within venous endothelial cell migration involved in lymph vessel development [genetic interaction: PMID 24523457]
- vegfc acts causally upstream of or within endoderm development [mutant phenotype: PMID 14710191]
- vegfc acts causally upstream of or within lymphangiogenesis [mutant phenotype: PMID 27621059]
- vegfc acts causally upstream of or within vascular endothelial growth factor receptor signaling pathway [genetic interaction: PMID 22007135]
- vegfc has vascular endothelial growth factor receptor binding [physical interaction: PMID 14710191]